Organism: Homo sapiens

Regulation collected from pathway and interaction resources:
ADRM1+PSMA1+PSMA2+PSMA3+PSMA4+PSMA5+PSMA6+PSMA7+PSMB1+PSMB2+PSMB3+PSMB4+PSMB5+PSMB6+PSMB7+PSMC1+PSMC2+PSMC3+PSMC4+PSMC5+PSMC6+PSMD1+PSMD11+PSMD12+PSMD13+PSMD14+PSMD2+PSMD3+PSMD4+PSMD6+PSMD7+PSMD8+SEM1 complex inhibits [this complex] [SIGNOR; PMID 15571818]

Target: gH+UBC
Identifier: complex of P03231_P0CG48